MNXR133167: peroxidase

Reaction: 2,3-dimethoxyphenol (MNXM165597) + H2O2 (MNXM732620) = Acceptor (MNXM8975) + 2 H2O (WATER)
Not balanced or not checked.
Compounds:
- 2,3-dimethoxyphenol (MNXM165597; chebi:193967), C8H10O3, charge 0, SMILES COC1=C(OC)C(O)=CC=C1
- H2O2 (MNXM732620; chebi:16240), H2O2, charge 0, SMILES [H]OO[H]
- Acceptor (MNXM8975; keggC:C00028)
- H2O (WATER; mnx:WATER), H2O, charge 0, SMILES [H]O[H]
EC numbers: 1.11.1.7 (peroxidase)

The same reaction in each source database:
- SABIO-RK 7071: H2O2 + 2,3-Dimethoxyphenol = 2 H2O + Oxidized donor
